Organism: Francisella tularensis subsp. tularensis (strain SCHU S4 / Schu 4)

Member: tRNA-cytidine(32) 2-sulfurtransferase 1, gene ttcA1 (FTT_1042), UniProt Q5NG17, EC 2.8.1.-
  cytidine(32) in tRNA + S-sulfanyl-L-cysteinyl-[cysteine desulfurase] + AH2 + ATP => 2-thiocytidine(32) in tRNA + L-cysteinyl-[cysteine desulfurase] + A + AMP + diphosphate + H(+) [RHEA:57048]
  Cofactors: Mg(2+), [4Fe-4S] cluster
  Location: Cytoplasm
  Evidence for the pathway: by sequence model
Member: tRNA-cytidine(32) 2-sulfurtransferase 2, gene ttcA2 (FTT_1187), UniProt Q5NFP3, EC 2.8.1.-
  cytidine(32) in tRNA + S-sulfanyl-L-cysteinyl-[cysteine desulfurase] + AH2 + ATP => 2-thiocytidine(32) in tRNA + L-cysteinyl-[cysteine desulfurase] + A + AMP + diphosphate + H(+) [RHEA:57048]
  Cofactors: Mg(2+), [4Fe-4S] cluster
  Location: Cytoplasm
  Function: Catalyzes the ATP-dependent 2-thiolation of cytidine in position 32 of tRNA, to form 2-thiocytidine (s(2)C32). The sulfur atoms are provided by the cysteine/cysteine desulfurase (IscS) system.
  Evidence for the pathway: by sequence model

Pathway: tRNA modification in Francisella tularensis subsp. tularensis (strain SCHU S4 / Schu 4).
